Text mining of the figure suggests these Homo sapiens genes: GRK2, GRK6, ARRB2, NRAS, MITF, MC1R

Caption: Transcription of the MC1R gene leads preferentially to the MC1R-001 transcript (1). Translation occurs in the rough ER, where post-translational modifications including oligomerization and glycosylation are also performed (2). Glycosylated oligomers proceed to the Golgi, then to the plasma membrane, and forward trafficking is dependent on Thr157 phosphorylation (3). For simplicity, the receptor is depicted as a monomer on the cell surface, but its structure is likely dimeric/oligomeric. Upon agonist binding, MC1R activates AC via the Gs protein, thus triggering cAMP synthesis and PKA activation (4). Active PKA catalytic subunits move to the nucleus to activate CREB transcription factors, which in turn increase the rate of transcription of the MITF gene (5). Agonist-activated MC1R also transactivates cKIT or a related RTK to trigger the NRAS-BRAF-MEK-ERK cascade (6). Active ERKs can phosphorylate MITF to increase its transcriptional activity and its proteasome-dependent degradation (7). Active MITF promotes transcription of the genes encoding for melanogenic enzymes (8), and for MC1R. Agonist-bound MC1R can also be desensitized by GRK2 or GRK6-dependent phosphorylation and ARRB2 recruitment (9), followed by sequestration in endocytic vesicles (10) whose likely destination is recycling to the cell surface (11).
Paper: MC1R, the cAMP pathway and the response to solar UV: Extending the horizon beyond pigmentation. Jose C García-Borrón, et al. Pigment Cell Melanoma Res. ;27(5):699-720. PMC4150834, Figure 2
Pathway figure: MC1R, the cAMP pathway and the response to solar UV: Extending the horizon beyond pigmentation
